BRCA1 and its toolbox for the maintenance of genome integrity
BRCA1 and its toolbox for the maintenance of genome integrity. Michael S.Y. Huen, et al. Nat Rev Mol Cell Biol. ;11(2):138-148. PMC3899800, F2

A model for targeting the breast and ovarian cancer type 1 susceptibility protein (BRCA1) to damage-induced foci at DNA double-stranded breaks that involves a ubiquitin-dependent signal transduction pathway. The current hypothesis is that DNA damage (1) first triggers the ataxia telangiectasia mutated (ATM)–ataxia telangiectasia and RAD3-related protein (ATR)-dependent phosphorylation of histone variant H2AX (2). Subsequently, phosphorylated H2AX directly recruits mediator of DNA damage checkpoint 1 (MDC1), which in turn promotes the accumulation of the E3 ubiquitin ligase complex RING finger protein 8 (RNF8)–ubiquitin-conjugating enzyme 13 (UBC13; also known as UBE2N) to mediate ubiquitylation of histones and other yet-to-be-identified substrates at or near the sites of DNA breaks (3). The newly identified E3 ubiquitin ligase RNF168 recognizes ubiquitylated histones and, in concert with UBC13, amplifies the local ubiquitylation events involving Lys63-linked ubiquitin chains (4). These ubiquitin chains are recognized by the ubiquitin-interacting motif (UIM)-containing receptor-associated protein 80 (RAP80; also known as UIMC1), which recruits the BRCA1A complex (including breast cancer type 1 susceptibility protein (BRCA1)) to DNA double-stranded breaks (5). Chromatin retention of BRCA1 promotes checkpoint kinase 1 (CHK1; also known as CHEK1) phosphorylation and G2–M checkpoint activation. Ub, ubiquitin.

Text mining of the figure suggests these Homo sapiens genes: H2AX, RNF8, RNF168
